Organism: Burkholderia mallei (strain NCTC 10229)

Sub-pathway: UMP from uracil
Step 1 of 1: Uracil phosphoribosyltransferase, gene upp (BMA10229_A0790), UniProt A2S4B1, EC 2.4.2.9
  UMP + diphosphate = 5-phospho-alpha-D-ribose 1-diphosphate + uracil [RHEA:13017]
  Cofactors: Mg(2+)
  Regulation: Allosterically activated by GTP.
  Evidence for the pathway: by sequence model

Pathway: UMP biosynthesis via salvage pathway (pyrimidine metabolism) in Burkholderia mallei (strain NCTC 10229).
